T-2 Toxin
Sus scrofa, Comparative Toxicogenomics Database, MeSH D013605

T-2 Toxin results in increased expression of protein:
- CASP1, CHUK, GSDMD, IL18, IL1B, NLRP3, PYCARD (PMID 39305878)
- ATF4, CASP12, DDIT3 (PMID 34637808)

T-2 Toxin results in increased expression of mRNA:
- CASP1, IL18, IL1B, NLRP3, PYCARD, RELA (PMID 39305878)

T-2 Toxin results in decreased expression of protein:
- CLDN1, KEAP1, OCLN, TJP1 (PMID 39305878)
- HSPA5 (PMID 34637808)

T-2 Toxin results in decreased expression of mRNA:
- CLDN1, NFE2L2, OCLN, TJP1 (PMID 39305878)

T-2 Toxin results in increased phosphorylation of protein:
- EIF2AK3, EIF2S1 (PMID 34637808)
- RELA (PMID 39305878)

T-2 Toxin affects the localization of protein:
- NFE2L2, RELA (PMID 39305878)

T-2 Toxin results in increased expression of protein modified form:
- CASP3 (PMID 34637808)

T-2 Toxin results in decreased activity of protein:
- CAT (PMID 39305878)

Interactions in context:
- 2-(1,3-benzodioxol-5-yl)-N-(5-methyl-4-(1-(2-methylbenzoyl)-2,3-dihydroindol-5-yl)-1,3-thiazol-2-yl)acetamide inhibits the reaction [evodiamine inhibits the reaction [T-2 Toxin results in increased expression of CASP1 protein]] (PMID 39305878)
- evodiamine inhibits the reaction [T-2 Toxin results in increased expression of CASP1 mRNA] (PMID 39305878)
- evodiamine inhibits the reaction [T-2 Toxin results in increased expression of CASP1 protein] (PMID 39305878)
- 4-phenylbutyric acid inhibits the reaction [T-2 Toxin results in increased expression of CASP3 protein modified form] (PMID 34637808)
- 7-methyl-5-(1-((3-(trifluoromethyl)phenyl)acetyl)-2,3-dihydro-1H-indol-5-yl)-7H-pyrrolo(2,3-d)pyrimidin-4-amine inhibits the reaction [T-2 Toxin results in increased expression of CASP3 protein modified form] (PMID 34637808)
- evodiamine inhibits the reaction [T-2 Toxin results in decreased activity of CAT protein] (PMID 39305878)
- evodiamine inhibits the reaction [T-2 Toxin results in increased expression of CHUK protein] (PMID 39305878)
- 2-(1,3-benzodioxol-5-yl)-N-(5-methyl-4-(1-(2-methylbenzoyl)-2,3-dihydroindol-5-yl)-1,3-thiazol-2-yl)acetamide inhibits the reaction [evodiamine inhibits the reaction [T-2 Toxin results in decreased expression of CLDN1 protein]] (PMID 39305878)
- evodiamine inhibits the reaction [T-2 Toxin results in decreased expression of CLDN1 mRNA] (PMID 39305878)
- evodiamine inhibits the reaction [T-2 Toxin results in decreased expression of CLDN1 protein] (PMID 39305878)
- 2-(1,3-benzodioxol-5-yl)-N-(5-methyl-4-(1-(2-methylbenzoyl)-2,3-dihydroindol-5-yl)-1,3-thiazol-2-yl)acetamide inhibits the reaction [evodiamine inhibits the reaction [T-2 Toxin results in increased expression of GSDMD protein]] (PMID 39305878)
- evodiamine inhibits the reaction [T-2 Toxin results in increased expression of GSDMD protein] (PMID 39305878)
- evodiamine inhibits the reaction [T-2 Toxin results in increased expression of IL18 mRNA] (PMID 39305878)
- evodiamine inhibits the reaction [T-2 Toxin results in increased expression of IL18 protein] (PMID 39305878)
- evodiamine inhibits the reaction [T-2 Toxin results in increased expression of IL1B mRNA] (PMID 39305878)
- evodiamine inhibits the reaction [T-2 Toxin results in increased expression of IL1B protein] (PMID 39305878)
- 2-(1,3-benzodioxol-5-yl)-N-(5-methyl-4-(1-(2-methylbenzoyl)-2,3-dihydroindol-5-yl)-1,3-thiazol-2-yl)acetamide inhibits the reaction [evodiamine inhibits the reaction [T-2 Toxin results in decreased expression of KEAP1 protein]] (PMID 39305878)
- evodiamine inhibits the reaction [T-2 Toxin results in decreased expression of KEAP1 protein] (PMID 39305878)
- 2-(1,3-benzodioxol-5-yl)-N-(5-methyl-4-(1-(2-methylbenzoyl)-2,3-dihydroindol-5-yl)-1,3-thiazol-2-yl)acetamide affects the reaction [evodiamine affects the reaction [T-2 Toxin affects the localization of NFE2L2 protein]] (PMID 39305878)
- evodiamine affects the reaction [T-2 Toxin affects the localization of NFE2L2 protein] (PMID 39305878)
- evodiamine inhibits the reaction [T-2 Toxin results in decreased expression of NFE2L2 mRNA] (PMID 39305878)
- 2-(1,3-benzodioxol-5-yl)-N-(5-methyl-4-(1-(2-methylbenzoyl)-2,3-dihydroindol-5-yl)-1,3-thiazol-2-yl)acetamide inhibits the reaction [evodiamine inhibits the reaction [T-2 Toxin results in increased expression of NLRP3 protein]] (PMID 39305878)
- evodiamine inhibits the reaction [T-2 Toxin results in increased expression of NLRP3 mRNA] (PMID 39305878)
- evodiamine inhibits the reaction [T-2 Toxin results in increased expression of NLRP3 protein] (PMID 39305878)
- 2-(1,3-benzodioxol-5-yl)-N-(5-methyl-4-(1-(2-methylbenzoyl)-2,3-dihydroindol-5-yl)-1,3-thiazol-2-yl)acetamide inhibits the reaction [evodiamine inhibits the reaction [T-2 Toxin results in decreased expression of OCLN protein]] (PMID 39305878)
- evodiamine inhibits the reaction [T-2 Toxin results in decreased expression of OCLN mRNA] (PMID 39305878)
- evodiamine inhibits the reaction [T-2 Toxin results in decreased expression of OCLN protein] (PMID 39305878)
- evodiamine inhibits the reaction [T-2 Toxin results in increased expression of PYCARD mRNA] (PMID 39305878)
- evodiamine inhibits the reaction [T-2 Toxin results in increased expression of PYCARD protein] (PMID 39305878)
- 2-(1,3-benzodioxol-5-yl)-N-(5-methyl-4-(1-(2-methylbenzoyl)-2,3-dihydroindol-5-yl)-1,3-thiazol-2-yl)acetamide affects the reaction [evodiamine affects the reaction [T-2 Toxin affects the localization of RELA protein]] (PMID 39305878)
- 2-(1,3-benzodioxol-5-yl)-N-(5-methyl-4-(1-(2-methylbenzoyl)-2,3-dihydroindol-5-yl)-1,3-thiazol-2-yl)acetamide inhibits the reaction [evodiamine inhibits the reaction [T-2 Toxin results in increased phosphorylation of RELA protein]] (PMID 39305878)
- evodiamine affects the reaction [T-2 Toxin affects the localization of RELA protein] (PMID 39305878)
- evodiamine inhibits the reaction [T-2 Toxin results in increased expression of RELA mRNA] (PMID 39305878)
- evodiamine inhibits the reaction [T-2 Toxin results in increased phosphorylation of RELA protein] (PMID 39305878)
- 2-(1,3-benzodioxol-5-yl)-N-(5-methyl-4-(1-(2-methylbenzoyl)-2,3-dihydroindol-5-yl)-1,3-thiazol-2-yl)acetamide inhibits the reaction [evodiamine inhibits the reaction [T-2 Toxin results in decreased expression of TJP1 protein]] (PMID 39305878)
- evodiamine inhibits the reaction [T-2 Toxin results in decreased expression of TJP1 mRNA] (PMID 39305878)
- evodiamine inhibits the reaction [T-2 Toxin results in decreased expression of TJP1 protein] (PMID 39305878)

Effects on cell and tissue processes:
- evodiamine inhibits the reaction [T-2 Toxin results in decreased cellular metabolic process], in Jejunum, Cell Line (PMID 39305878)
- T-2 Toxin results in decreased cellular metabolic process, in Jejunum, Cell Line (PMID 39305878)
- 4-phenylbutyric acid inhibits the reaction [T-2 Toxin results in increased cellular response to mycotoxin], in Kidney, Epithelial Cells, Cell Line (PMID 34637808)
- 7-methyl-5-(1-((3-(trifluoromethyl)phenyl)acetyl)-2,3-dihydro-1H-indol-5-yl)-7H-pyrrolo(2,3-d)pyrimidin-4-amine inhibits the reaction [T-2 Toxin results in increased cellular response to mycotoxin], in Kidney, Epithelial Cells, Cell Line (PMID 34637808)
- T-2 Toxin results in increased cellular response to mycotoxin, in Kidney, Epithelial Cells, Cell Line (PMID 34637808)
- evodiamine inhibits the reaction [T-2 Toxin results in increased lactate dehydrogenase activity], in Jejunum, Cell Line (PMID 39305878)
- T-2 Toxin results in increased lactate dehydrogenase activity, in Jejunum, Cell Line (PMID 39305878)
- evodiamine inhibits the reaction [[T-2 Toxin results in increased lipid oxidation] which results in increased abundance of Malondialdehyde], in Jejunum, Cell Line (PMID 39305878)
- T-2 Toxin results in increased lipid oxidation, in Kidney, Epithelial Cells, Cell Line (PMID 34637808)
- T-2 Toxin results in increased lipid oxidation, in Jejunum, Cell Line (PMID 39305878)
- [T-2 Toxin results in increased lipid oxidation] which results in increased abundance of Malondialdehyde, in Kidney, Epithelial Cells, Cell Line (PMID 34637808)
- [T-2 Toxin results in increased lipid oxidation] which results in increased abundance of Malondialdehyde, in Jejunum, Cell Line (PMID 39305878)
- T-2 Toxin results in increased negative regulation of cell population proliferation, in Kidney, Epithelial Cells, Cell Line (PMID 34637808)
- T-2 Toxin results in increased negative regulation of glutathione peroxidase activity, in Kidney, Epithelial Cells, Cell Line (PMID 34637808)
- T-2 Toxin results in increased negative regulation of superoxide dismutase activity, in Kidney, Epithelial Cells, Cell Line (PMID 34637808)
- 4-phenylbutyric acid inhibits the reaction [T-2 Toxin results in increased positive regulation of apoptotic process], in Kidney, Epithelial Cells, Cell Line (PMID 34637808)
- 7-methyl-5-(1-((3-(trifluoromethyl)phenyl)acetyl)-2,3-dihydro-1H-indol-5-yl)-7H-pyrrolo(2,3-d)pyrimidin-4-amine inhibits the reaction [T-2 Toxin results in increased positive regulation of apoptotic process], in Kidney, Epithelial Cells, Cell Line (PMID 34637808)
- T-2 Toxin results in increased positive regulation of apoptotic process, in Kidney, Epithelial Cells, Cell Line (PMID 34637808)
- T-2 Toxin results in increased positive regulation of cytosolic calcium ion concentration, in Kidney, Epithelial Cells, Cell Line (PMID 34637808)
- T-2 Toxin results in increased positive regulation of reactive oxygen species biosynthetic process, in Kidney, Epithelial Cells, Cell Line (PMID 34637808)
- 2-(1,3-benzodioxol-5-yl)-N-(5-methyl-4-(1-(2-methylbenzoyl)-2,3-dihydroindol-5-yl)-1,3-thiazol-2-yl)acetamide inhibits the reaction [evodiamine inhibits the reaction [[T-2 Toxin results in increased reactive oxygen species metabolic process] which results in increased abundance of Reactive Oxygen Species]], in Jejunum, Cell Line, Intracellular Space (PMID 39305878)
- evodiamine inhibits the reaction [[T-2 Toxin results in increased reactive oxygen species metabolic process] which results in increased abundance of Reactive Oxygen Species], in Jejunum, Cell Line, Intracellular Space (PMID 39305878)
- T-2 Toxin results in increased reactive oxygen species metabolic process, in Jejunum, Cell Line (PMID 39305878)
- [T-2 Toxin results in increased reactive oxygen species metabolic process] which results in increased abundance of Reactive Oxygen Species, in Jejunum, Cell Line, Intracellular Space (PMID 39305878)
- evodiamine inhibits the reaction [T-2 Toxin results in decreased superoxide dismutase activity], in Jejunum, Cell Line (PMID 39305878)
- T-2 Toxin results in decreased superoxide dismutase activity, in Jejunum, Cell Line (PMID 39305878)
